Protein: Amfr (autocrine motility factor receptor)
Species: Mus musculus
Database: PhosphoSitePlus regulatory sites
Protein type: EC 6.3.2.-; EC 6.3.2.19; Endoplasmic reticulum; Ligase; Membrane protein, integral; Membrane protein, multi-pass; Motility/polarity/chemotaxis; Receptor, misc.; UBIQUITIN LIGASE; Ubiquitin conjugating system; Ubiquitin ligase
UniProt: Q9R049

Modified sites with a known effect (1):
- S542 phosphorylation: ERVPLDLsPRLEETL | function: protein degradation; molecular association, regulation | process: mitochondrial fission | PMID 26337390
